PTPRQ (protein tyrosine phosphatase, receptor type, Q)
Signalling relations curated in SPIKE. Organism: Homo sapiens.

- Interacts with: CDH2 [PMID 19167335]